Pathway figure: Relationship between GIST progression and ubiquitination and deubiquitination system
Paper: The effect of ubiquitination and deubiquitination to imatinib resistance in gastrointestinal stromal tumors. Huade Huo, et al. Front Oncol. 2025;15(NA). PMC12331490, F2
Automatic matches of the figure's words to Homo sapiens gene names (unchecked): KIT, CLTA, CLTB, CLTC, STUB1, USP1, USP3, AKT1, AKT2, AKT3, PIK3CA, PIK3CB, PIK3CD, PIK3CG, PIK3R3, PIK3R4, PIK3R5, PIK3R6, PIK3R1, PIK3R2, GPX4, FOXO3, BCL2L11

Caption: The relationship between GIST progression and ubiquitination and deubiquitination system. (A) Imatinib induces BIM transcription through the PI3K-AKT-FOXO 3a pathway and the ubiquitination and phosphorylation levels of BIM are also reduced through MAPK signaling pathway which prevent the degradation of BIM then cause the apoptosis of tumor cells. (B) With internalization of c-KIT engulfed by clathrin, Cbl can modify c-KIT which result in the c-KIT degradation in lysosomes and causes apoptosis of tumor cells as well. (C) Imatinib, in GIST can promote ubiquitination of the K191 site of GPX 4 by promoting the expression of STIP1 homology and u-box containing protein 1 (STUB 1), leading to degradation of GPX 4 protein and inducing ferroptosis
